DDMS
Rattus norvegicus, Comparative Toxicogenomics Database, MeSH C117975

Interactions in context:
- 20-hydroxy-5,8,11,14-eicosatetraenoic acid inhibits the reaction [DDMS inhibits the reaction [CYP4A1 protein results in increased susceptibility to Phenylephrine]] (PMID 12388396)
- DDMS inhibits the reaction [CYP4A1 protein results in increased susceptibility to Phenylephrine] (PMID 12388396)
